retrorsine
Homo sapiens, Comparative Toxicogenomics Database, MeSH C003300

Retrorsine results in increased expression of protein:
- H2AX (PMID 31154085)

Interactions in context:
- CYP2C19 protein results in increased metabolism of and results in increased activity of retrorsine (PMID 19818743)
- CYP3A4 protein results in increased metabolism of and results in increased activity of retrorsine (PMID 19818743)
- CYP3A4 protein results in increased susceptibility to retrorsine (PMID 24799337, 32910235)
- Dextromethorphan inhibits the reaction [[retrorsine co-treated with NADP] results in decreased activity of CYP3A4 protein] (PMID 19818743)
- [retrorsine co-treated with NADP] results in decreased activity of CYP3A4 protein (PMID 19818743)
- SLC22A1 protein promotes the reaction [CYP3A4 protein results in increased susceptibility to retrorsine] (PMID 24799337)
- 4-(4-dimethylaminostyryl)-1-methylpyridinium inhibits the reaction [SLC22A1 protein results in increased uptake of retrorsine] (PMID 24799337)
- Quinidine inhibits the reaction [SLC22A1 protein results in increased uptake of retrorsine] (PMID 24799337)
- SLC22A1 protein results in increased uptake of retrorsine (PMID 24799337)
- Tetraethylammonium inhibits the reaction [SLC22A1 protein results in increased uptake of retrorsine] (PMID 24799337)
- tetrahydropalmatine inhibits the reaction [SLC22A1 protein results in increased uptake of retrorsine] (PMID 24799337)

Effects on cell and tissue processes:
- [CYP3A4 protein results in increased susceptibility to retrorsine] which results in decreased cellular metabolic process, in Hep G2 Cells (PMID 32910235)
- retrorsine results in decreased cellular metabolic process, in Liver, Cell Line (PMID 31154085)
